Organism: Homo sapiens
EC: 2.1.1.10
General function: Involved in zinc ion binding
Specific function: Involved in the regulation of homocysteine metabolism. Converts homocysteine to methionine using S-methylmethionine (SMM) as a methyl donor.
Domains: S-methyl_trans (PF02574)

Pathways
betaine degradation; L-methionine biosynthesis via de novo pathway

Associated metabolites
Betaine; Homocysteine; Dimethylglycine; Spermine; Spermidine; Norspermidine; N1-Acetylspermine; Putrescine; L-Methionine (PMID 17139284, 17016423)

Gene Ontology
Biological process: methionine biosynthetic process; amino-acid betaine catabolic process
Cellular component: cytoplasm
Component: cytoplasm; intracellular part; cell part
Function: betaine-homocysteine s-methyltransferase activity; s-methyltransferase activity; homocysteine s-methyltransferase activity; cation binding; transferase activity, transferring one-carbon groups; ion binding; metal ion binding; binding; catalytic activity; transition metal ion binding; zinc ion binding; transferase activity; methyltransferase activity
Molecular function: homocysteine S-methyltransferase activity; betaine-homocysteine S-methyltransferase activity; zinc ion binding; metal ion binding
Process: cellular amino acid and derivative metabolic process; metabolic process; cellular amino acid metabolic process; sulfur amino acid metabolic process; cellular metabolic process; methionine biosynthetic process; sulfur amino acid biosynthetic process

References
PMID 14702039, PMID 15489334, PMID 11087663

Protein: S-methylmethionine--homocysteine S-methyltransferase BHMT2 (gene BHMT2, UniProt Q9H2M3, HMDBP04296, locus 5q13); also called SMM-hcy methyltransferase, Betaine--homocysteine S-methyltransferase 2